Curated chemical-gene interactions, Comparative Toxicogenomics Database
Organism: Mus musculus

Interactions in context:
- the compound inhibits the reaction [PTEN gene mutant form results in increased secretion of GPT protein] (PMID 27022031)
- the compound inhibits the reaction [PTEN gene mutant form results in increased abundance of Lipopolysaccharides] (PMID 27022031)

Effects on cell and tissue processes:
- the compound inhibits the reaction [PTEN gene mutant form results in increased positive regulation of cellular extravasation], in Liver (PMID 27022031)

Compound: Anti-Bacterial Agents (MeSH D000900)
